Organism: Homo sapiens

Regulation collected from pathway and interaction resources:
1. E2F4 (Transcription factor E2F4) regulates transcription of [this gene product] [HTRIdb; PMID 17531812]
2. FOXP3 (Forkhead box protein P3) regulates transcription of [this gene product] [HTRIdb; PMID 20554955]
3. Small molecules without a cited paper, each acts on [this gene product]: 126941, 2723601, 41867, 667490 [CancerDrugsDB]

Intercellular roles and location: cell surface, extracellular, intracellular, peripheral, plasma membrane, receptor, transmembrane, transporter

Target: SLC28A3
Identifier: Q9HAS3
Protein name: Solute carrier family 28 member 3